ROCK2
Rattus norvegicus, iPTMnet

Note: the organism is that of the substrates

Substrates (phosphorylation sites) (3):
- Ppp1r12a (protein phosphatase 1, regulatory subunit 12A): S854 (UniProt); T697 (UniProt); PMID 10579722
- Rock2 (Rho-associated coiled-coil containing protein kinase 2): T414 (UniProt); PMID 19099536
- Myl9 (myosin light chain 9): S20 (UniProt); PMID 8702756
